# DOCK1+ELMO2
Organism: Homo sapiens
Identifier: complex of Q14185_Q96JJ3

Regulation collected from pathway and interaction resources:
Signalling regulators without a cited paper, each activates DOCK1+ELMO2: RHOG [KEGG-MEDICUS]

Intercellular roles and location: intracellular